Organism: Homo sapiens

Complexes listed under this subunit:
[this subunit] x2 [PDB; PDB:3ww0, PDB:3wvz]

Subunit: HIKESHI